alkylnitronates degradation

Source: MetaCyc pathway diagram

Identifier: PWY-723

Processes:
1. aci-nitroethane + O2 => nitrite + acetaldehyde + [unspecified degradation products]
   catalysed by: nitronate monooxygenase (needs or is activated by FAD) (inhibited by pyrogallol, NADH, iodide, fluoride, 2-naphthol, nitromethane, p-chloromercuribenzoate, thiophenol, 1-hexanal, nitroblue tetrazolium, 1-propanal, L-dithiothreitol, chloride, nitrate, serotonin, iodoacetate, hydroxyquinol, tiron, 1-pentanal, sulfite, phloroglucinol, cys, resorcinol, nitrite, 1-naphthol, 5-hydroxy-L-tryptophan, catechol, N-ethylmaleimide, NADPH, (R)-adrenaline, hydroquinone, bromide, butan-1-al, glutathione); nitronate monooxygenase (needs or is activated by FMN) (inhibited by glutathione, iodoacetate, 2-mercaptoethanol, nitroblue tetrazolium, L-dithiothreitol)
2. nitrite + 3 NAD(P)H + 5 H+ => ammonium + 3 NAD(P)+ + 2 H2O
   catalysed by: assimilatory nitrite reductase (needs or is activated by siroheme, FAD, a [4Fe-4S] iron-sulfur cluster) (inhibited by hydrogensulfite, CO, hydrogen cyanide, HS-, o-phenanthroline)
